Organism: Arabidopsis thaliana
Cofactors: Magnesium
EC: 3.1.3.74

## Function
Catalyzes the specific cleavage of pyrophosphate.

## Reactions catalysed
Phosphorylcholine + Water => Choline + Pyrophosphate

Enzyme or complex: Phosphoethanolamine/phosphocholine phosphatase (Inorganic pyrophosphatase 2, At1g17710, UniProt Q9FZ62)